Type: complex
Organism: Homo sapiens

Curated causal relations that act on it:
- RAD21L1 (Double-strand-break repair protein rad21-like protein 1) is a component of [this complex].
  Evidence (PMID 21242291; Mus musculus, gonad): RAD21L associates with SMC3, STAG3, and either SMC1α or SMC1β. Our results suggest that cohesin complexes containing RAD21L may be involved in synapsis initiation and crossover recombination between homologous chromosomes. In mice, RAD21L is expressed exclusively in early meiosis: it apparently replaces RAD21 in premeiotic S phase, becomes detectable on the axial elements in leptotene, and stays on the axial/lateral elements until mid pachytene. RAD21L then disappears, and is replaced with RAD21.
- SMC1A (Structural maintenance of chromosomes protein 1A) is a component of [this complex].
  Evidence (PMID 21242291; Mus musculus, gonad): RAD21L associates with SMC3, STAG3, and either SMC1α or SMC1β. Our results suggest that cohesin complexes containing RAD21L may be involved in synapsis initiation and crossover recombination between homologous chromosomes. In mice, RAD21L is expressed exclusively in early meiosis: it apparently replaces RAD21 in premeiotic S phase, becomes detectable on the axial elements in leptotene, and stays on the axial/lateral elements until mid pachytene. RAD21L then disappears, and is replaced with RAD21.
- SMC3 (Structural maintenance of chromosomes protein 3) is a component of [this complex].
  Evidence (PMID 21242291; Mus musculus, gonad): RAD21L associates with SMC3, STAG3, and either SMC1α or SMC1β. Our results suggest that cohesin complexes containing RAD21L may be involved in synapsis initiation and crossover recombination between homologous chromosomes. In mice, RAD21L is expressed exclusively in early meiosis: it apparently replaces RAD21 in premeiotic S phase, becomes detectable on the axial elements in leptotene, and stays on the axial/lateral elements until mid pachytene. RAD21L then disappears, and is replaced with RAD21.
- STAG3 (Cohesin subunit SA-3) is a component of [this complex].
  Evidence (PMID 21242291; Mus musculus, gonad): RAD21L associates with SMC3, STAG3, and either SMC1α or SMC1β. Our results suggest that cohesin complexes containing RAD21L may be involved in synapsis initiation and crossover recombination between homologous chromosomes. In mice, RAD21L is expressed exclusively in early meiosis: it apparently replaces RAD21 in premeiotic S phase, becomes detectable on the axial elements in leptotene, and stays on the axial/lateral elements until mid pachytene. RAD21L then disappears, and is replaced with RAD21.

Regulated entity: RAD21L Cohesin complex
Identifier: SIGNOR-C355
Members: SMC1A, RAD21L1, STAG3, SMC3